EC 2.7.4.3: adenylate kinase (BRENDA) (part 4 of 7)

Zhai, R.; Meng, G.; Zhao, Y.; Liu, B.; Zhang, G.; Zheng, X. A novel nuclear-localized protein with special adenylate kinase properties from Caenorhabditis elegans (2006), FEBS Lett., 580, 3811-3817.
Organisms: Caenorhabditis elegans
Protein: F38B2.4 (Q20140)
Substrates and products: ATP + AMP -> 2 ADP (AMP and dAMP are the preferred substrates, ATP is the best phosphate donor); ATP + CMP -> ADP + CDP (CMP is a good substrate); ATP + dCMP -> ADP + dCDP (dCMP is a poor substrate, but preferred over IMP, UMP); ATP + IMP -> ADP + IDP (IMP is a poor substrate); ATP + shikimic acid -> ADP + ? (shikimic acid is a good substrate); ATP + TMP -> ADP + TDP (TMP is a good substrate); ATP + UMP -> ADP + UDP (UMP is a poor substrate); dATP + AMP -> dADP + ADP (AMP and dAMP are the preferred substrates, dATP is a good phosphate donor); dATP + dAMP -> dADP + dADP (AMP and dAMP are the preferred substrates)
Localisation: nucleus (predominant localization)
Variants: treatment with RNAi results in the suppression of growth of the worm
Cloning: expression in Escherichia coli
Names used: AD-004 like protein; ADLP

Quillen, E.E.; Haslam, G.C.; Samra, H.S.; Amani-Taleshi, D.; Knight, J.A.; Wyatt, D.E.; Bishop, S.C.; Colvert, K.K.; Richter, M.L.; Kitos, P.A. Ectoadenylate kinase and plasma membrane ATP synthase activities of human vascular endothelial cells (2006), J. Biol. Chem., 281, 20728-20737.
Organisms: Homo sapiens, Oryctolagus cuniculus
Protein: isoform ecto-adenylate kinase [Homo sapiens]
Localisation: extracellular (extracellular activity is less than 1% of total activity and due to leaking from leaving cells or to dying cells) [Homo sapiens]; intracellular (extracellular activity is less than 1% of total activity and due to leaking from leaving cells or to dying cells) [Homo sapiens]
Source tissue: endothelium (vascular endothelial cells) [Homo sapiens]; muscle [Oryctolagus cuniculus]
Stability: adenylate kinase is unstable at 37°C in dilute aqueous solution with a half-life of 8 min, bovine serum albumin stabilizes in part. Enzyme is also stabilized by presence of living cells such as human umbilical vein endothelial cells [Oryctolagus cuniculus]

Gross, C.H.; Abdul-Manan, N.; Fulghum, J.; Lippke, J.; Liu, X.; Prabhakar, P.; Brennan, D.; Willis, M.S.; Faerman, C.; Connelly, P.; Raybuck, S.; Moore, J. Nucleotide-binding domains of cystic fibrosis transmembrane conductance regulator, an ABC transporter, catalyze adenylate kinase activity but not ATP hydrolysis (2006), J. Biol. Chem., 281, 4058-4068.
Organisms: Homo sapiens, Mus musculus
Protein: CFTR (P13569) [Homo sapiens]; Cftr (P26361) [Mus musculus]
Substrates and products: AMP + H2O <=> ADP + phosphate (GMP can not be substituted for the AMP substrate) [Homo sapiens, Mus musculus]; ATP + H2O <=> ADP + phosphate [Homo sapiens, Mus musculus]; nucleotide-binding domain 1 cannot hydrolyze ATP [Mus musculus]; nucleotide-binding domains 1 and 2 cannot hydrolyze ATP [Homo sapiens]
Metals and ions: Mg2+ [Mus musculus]
Inhibitors (-): diadenosine polyphosphate (inhibits adenylate kinase activity of the nucleotide-binding domains 1 and 2 of CFTR) [Homo sapiens]; diadenosine polyphosphate (inhibits adenylate kinase activity of the nucleotide-binding domain 1 of CFTR) [Mus musculus]
KM: 0.03 mM for ATP (wild type) [Mus musculus]; 0.03 mM for AMP (wild type) [Mus musculus]; 0.04 mM for AMP (nucleotide-binding domain 2 of wild type) [Homo sapiens]; 0.06 mM for AMP (nucleotide-binding domain 1 of wild type) [Homo sapiens]; 0.07 mM for AMP (G551D mutant) [Mus musculus]; 0.07 mM for ATP (nucleotide-binding domain 2 of wild type) [Homo sapiens]; 0.08 mM for ATP (G551D mutant) [Mus musculus]; 0.08 mM for ATP (nucleotide-binding domain 1 of wild type) [Homo sapiens]; 0.28 mM for ADP (nucleotide-binding domain 2 of wild type) [Homo sapiens]; 0.3 mM for ADP (nucleotide-binding domain 1 of wild type) [Homo sapiens]; 0.36 mM for ADP (G551D mutant) [Mus musculus]; 0.45 mM for ADP (wild type) [Mus musculus]
Specific activity: 0.4 µmol/min/mg (G551D mutant, with AMP) [Mus musculus]; 0.4 µmol/min/mg (G551D mutant, with ATP) [Mus musculus]; 0.6 µmol/min/mg (nucleotide-binding domain 2 of wild type, with ATP) [Homo sapiens]; 0.7 µmol/min/mg (nucleotide-binding domain 1 of wild type, with AMP) [Homo sapiens]; 0.7 µmol/min/mg (nucleotide-binding domain 1 of wild type, with ATP) [Homo sapiens]; 0.7 µmol/min/mg (nucleotide-binding domain 2 of wild type, with ADP) [Homo sapiens]; 0.7 µmol/min/mg (nucleotide-binding domain 2 of wild type, with AMP) [Homo sapiens]; 0.9 µmol/min/mg (wild type, with AMP) [Mus musculus]; 1 µmol/min/mg (G551D mutant, with ADP) [Mus musculus]; 1 µmol/min/mg (nucleotide-binding domain 1 of wild type, with ADP) [Homo sapiens]; 1.2 µmol/min/mg (wild type, with ATP) [Mus musculus]; 1.4 µmol/min/mg (wild type, with ADP) [Mus musculus]
Variants: G551D (mutation affects the ability of the nucleotide-binding domain 1 of CFTR to dimerize, has an exaggerated nonlinear phase compared with the wild type) [Mus musculus]
Subunits: homodimer (static light scattering) [Mus musculus]; homodimer (Western blot analysis, SDS-PAGE) [Homo sapiens]
Thermal stability: 37 °C (stable for 3 h) [Homo sapiens]; 37 °C (stable for 2.5 h) [Mus musculus]
Cloning: cloned into vector pET28b and expressed in Escherichia coli BL21DE3pLys cells [Homo sapiens, Mus musculus]
Purification: nucleotide-binding domain 1 and 2, purified to homogeneity under denaturing conditions [Homo sapiens]; nucleotide-binding domain 1 of CFTR purified to homogeneity by nickel ion affinity chromatography, followed by Sepharose S200 gel filtration and a second nickel affinity step [Mus musculus]
Application: CFTR gating mechanism based on adenylate kinase activity [Homo sapiens, Mus musculus]
Names used: CFTR [Homo sapiens, Mus musculus]; cystic fibrosis transmembrane conductance regulator [Homo sapiens, Mus musculus]

Kinukawa, M.; Nomura, M.; Vacquier, V.D. A sea urchin sperm flagellar adenylate kinase with triplicated catalytic domains (2007), J. Biol. Chem., 282, 2947-2955.
Organisms: Strongylocentrotus purpuratus
Protein: A2T1M5
Substrates and products: ADP -> ATP + AMP; ADP <=> ATP + AMP; ADP -> AMP + ATP; ATP + AMP <=> 2 ADP; at the measured in vivo concentrations of ADP of 0.114 mM, at pH 7.6, the axonemal adenylate kinase could contribute31%, and creatine kinase 69%, of the total non-mitochondrial ATP synthesis associated with the demembranated axoneme. The three catalytic domains of adenylate kinase are considerably divergent from each other
Inhibitors (-): Ca2+ (51% inhibition at 1 mM); P1,P5-di(adenosine-5')pentaphosphate (50% inhibition at 0.00041 mM, reactivation by 1 mM ADP if concentration of inhibitor is below 0.001 mM. No inhibition if 1 mM ADP is present; 50% inhibition at 0.00053 mM, recombinant enzyme; completely inhibits reactivation of flagella. 1 mM ADP prevents inhibition)
IC50: 0.00041 mM for P1,P5-di(adenosine-5')pentaphosphate (pH 7.6, 16°C)
KM: 0.23 mM for ADP (pH 7.6, 16°C, recombinant enzyme); 0.32 mM for ADP (pH 7.6, 16°C, enzyme from sperm flagellum); 0.32 mM for ADP (pH 7.6, isolated flagella); 0.32 mM for ADP (pH 7.6, 16°C); 0.69 mM for ADP (pH 7.6, 16°C, enzyme from embryonic cilia)
Localisation: flagellum (localizes along the entire flagellum, tightly bound to the axoneme. Enzyme contributes 31% of the total non-mitochondrial ATP synthesis associated with the demembranated axoneme)
Source tissue: embryo (embryonic cilia); flagellate (most of protein is tightly bound to the axoneme); sperm flagellum
Post-translational modification: phosphoprotein (n vitro phosphorylation results in 19% increase of vmax)
Variants: recombinant expression of full-length enzyme and each of its three catalytic domains. No enzymic activity of a sole catalytic domain
Subunits: x * 130000, full-length enzyme, 21000, recombinant expression of catalytic domain 1 or 3, 22000, recombinant expression of catalytic domain 2, SDS-PAGE; enzyme has three catalytic domains
Molecular weight: 130000 Da (x * 130000, full-length enzyme, 21000, recombinant expression of catalytic domain 1 or 3, 22000, recombinant expression of catalytic domain 2, SDS-PAGE)
pH optimum: 7.7; 8.1 (recombinant enzyme)
Cloning: recombinant expression of full-length enzyme and each of its three catalytic domains
Renaturation: reactivation of enzyme inhibited by P1,P5-di(adenosine-5)-pentaphosphate with 1 mM ADP if concentration of inhibitior is below 0.001 mM

Russell, P.J.; Williams, A.; Abbott, A.; DeRosales, B.; Vargas, R. Characteristics of rabbit muscle adenylate kinase inhibition by ascorbate (2006), J. Enzyme Inhib. Med. Chem., 21, 61-67.
Organisms: Oryctolagus cuniculus
Natural substrates and products: adenylate kinase is involved in the control of the rate of glycolysis
Inhibitors (-): ascorbate (at enzyme concentration above 200 nM, no inhibition. At concentrations below 200 nM, adenylate kinase becomes increasingly sensitive to ascorbate inhibition which is accompanied by a deviation from linear relatioship between enzyme concentration and activity to a concave relationship. Aldolase reverse inhibition by ascorbate)
Source tissue: muscle
Renaturation: aldolase reverse inhibition by ascorbate

Mueller, C.W.; Schulz, G.E. Structure of the complex between adenylate kinase from Escherichia coli and the inhibitor Ap5A refined at 1.9 A resolution. a model for a catalytic transition state (1992), J. Mol. Biol., 224, 159-177.
Organisms: Escherichia coli
Inhibitors (-): P1,P5-di(adenosine-5')pentaphosphate
Crystal structure: in complex with inhibitor P1,P5-di(adenosine-5)-pentaphosphate that simulates well the binding of substrates ATP and AMP. The alpha-phosphate of AMP is well positioned for a nucleophilic attack on the gamma-phosphate of ATP, giving a stabilized pentacoordinated transition state with nucleophile and leaving group in the apical positions of a trigonal bipyramide

Bhaskara, V.; Dupre, A.; Lengsfeld, B.; Hopkins, B.B.; Chan, A.; Lee, J.H.; Zhang, X.; Gautier, J.; Zakian, V.; Paull, T.T. Rad50 adenylate kinase activity regulates DNA tethering by Mre11/Rad50 complexes (2007), Mol. Cell, 25, 647-661.
Organisms: Homo sapiens, Saccharomyces cerevisiae, Pyrococcus furiosus, Xenopus laevis
Protein: DNA repair complex components Mre11 and Rad50 show adenylate kinase activity when in complex Mre11/Rad50; Mre11/Rad50 complex, part of a DNA repair complex [Homo sapiens, Saccharomyces cerevisiae]; Mre11/Rad50 complex, part of a DNA repair complex [Pyrococcus furiosus]; DNA repair complex components Mre11 and Rad50 show adenylate kinase activity when in complex Mre11/Rad50 [Xenopus laevis]
Natural substrates and products: adenylate kinase activity Is required for Mre11/Rad50-mediated DNA tethering [Xenopus laevis]; adenylate kinase activity of the Mre11/Rad50 complex, which is part of a DNA repair complex, promotes DNA-DNA associations [Homo sapiens]; Rad50 adenylate kinase activity is required for DNA tethering [Saccharomyces cerevisiae, Pyrococcus furiosus]
Substrates and products: ADP <=> ATP + AMP [Homo sapiens, Xenopus laevis]; ADP -> ATP + AMP [Saccharomyces cerevisiae]; ADP <=> AMP + ATP [Homo sapiens, Saccharomyces cerevisiae, Pyrococcus furiosus]; ATP + AMP <=> 2 ADP [Homo sapiens, Xenopus laevis]; ATP + AMP -> 2 ADP [Saccharomyces cerevisiae]
Inhibitors (-): adenosine 5'-pentaphosphate (inhibits the RAD50 phosphoryl transfer reaction but not ATP hydrolysis) [Homo sapiens, Saccharomyces cerevisiae]; P1,P5-di(adenosine-5')pentaphosphate (inhibitory to Rad50 phosphoryl transfer reaction but not to ATP hydrolysis) [Homo sapiens]; P1,P5-di(adenosine-5')pentaphosphate (completely abolishes adenylate kinase activity but does not affect ATPase activity) [Pyrococcus furiosus]; P1,P5-di(adenosine-5')pentaphosphate (inhibitory to Rad50 phosphoryl transfer reaction but not to ATP hydrolysis. Inhibitor blocks DNA tethering in vitro and in cell-free extracts) [Saccharomyces cerevisiae]
Variants: S1202R (mutation of RAD50 signature motif, 10-50% of wild-type activity in formation of ADP, formation of ATP is not affected) [Homo sapiens]; S1205R (mutation of RAD50 signature motif, 5-10% of wild-type activity in formation of ADP, formation of ATP is not affected. Complete loss of spore viability in the wild-type/S1205R heterozygote) [Saccharomyces cerevisiae]; S1205R (mutation in Rad50 protein, mutant protein is expressed in yeast and forms a complete complex with Mre11. Mutant does not support spore viability. telomeres are as severely shortened as in a rad50 deletion strain) [Saccharomyces cerevisiae]; S793R (mutation in Rad50 singature motif. Mutant shows lower levels of both ATPase and adenylate kinase activity relative to the wild-type enzyme, consistent with an overall deficiency in ATP binding) [Pyrococcus furiosus]

Sperlagh, B.; Vizi, E.S. Extracellular interconversion of nucleotides reveals an ecto-adenylate kinase activity in the rat hippocampus (2007), Neurochem. Res., 32, 1978-1989.
Organisms: Rattus norvegicus
Protein: isoform ecto-adenylate kinase
Substrates and products: ADP -> ATP + AMP; ADP -> AMP + ATP; no substrate: AMP, adenosine
Inhibitors (-): no inhibition by dipyramidole, flufenamic acid, pyridoxal-5-phosphate-6-azophenyl-2,4-disulfonic acid tetrasodium or p-nitrophenylphosphate; not inhibitory: dipyridamole, flufenamic acid, pyridoxal-5-phosphate-6-azophenyl-2',4'-disulphonic acid tetrasodium, and p-nitrophenylphosphate; P1,P5-di(adenosine-5')pentaphosphate (decreases the rate of decomposition of ADP and inhibits the formation of ATP)
Localisation: synaptosome; synaptosome (presence of an ecto-adenylate kinase)
Source tissue: hippocampus; hippocampus (hippocampal slices, presence of an ecto-adenylate kinase)

Bae, E.; Phillips, G.N. Roles of static and dynamic domains in stability and catalysis of adenylate kinase (2006), Proc. Natl. Acad. Sci. USA, 103, 2132-2137.
Organisms: Bacillus subtilis
Protein: construction of chimera between the mesophilic Bacillus subtilis enzyme and the thermophilic Bacillus stearothermophilus enzyme
Variants: construction of chimera between the mesophilic Bacillus subtilis enzyme and the thermophilic Bacillus stearothermophilus enzyme by exchange of one or more of the seven protein segments. Analysis of the chimeras shows spatial separation of stability and activity control with specific contributions of dynamics to catalysis

Bellinzoni, M.; Haouz, A.; Grana, M.; Munier-Lehmann, H.; Shepard, W.; Alzari, P.M. The crystal structure of Mycobacterium tuberculosis adenylate kinase in complex with two molecules of ADP and Mg2+ supports an associative mechanism for phosphoryl transfer (2006), Protein Sci., 15, 1489-1493.
Organisms: Mycobacterium tuberculosis
Reaction and mechanism: ATP + AMP = 2 ADP (associative mechanism for phosphoryl transfer)
Crystal structure: in complex with two molecules of ADP and Mg2+. Structure reveals significant conformational changes of the LID and NMP-binding domain upon substrate binding. The ternary complex represents the enzyme at the start of ATP synthesis reaction, is consistent with nucleophilic attack of a terminal oxygen from the acceptor ADP on the beta-phosphate from the donor substrate, and hints to an associative mechanism for phosphoryl transfer

Schaefer, T.; Boenisch, H.; Kardinahl, S.; Schmidt, C.; Schaefer, G. Three extremely thermostable proteins from Sulfolobuc and a reappraisal of the 'traffic rules' (1996), Biol. Chem., 377, 505-512.
Organisms: Sulfolobus acidocaldarius, Sulfolobus acidocaldarius DSM 639
Protein: adkA (P35028) [Sulfolobus acidocaldarius, Sulfolobus acidocaldarius DSM 639]
Substrates and products: ATP + AMP <=> 2 ADP [Sulfolobus acidocaldarius, Sulfolobus acidocaldarius DSM 639]
Activators (+): Thermolysin (significant increase of specific activity (1.5-fold) after a short (60 min, 50 °C) proteolytic treatment with thermolysin) [Sulfolobus acidocaldarius]
KM: 1.1 mM for ATP (90°C, pH is not specified in the publication) [Sulfolobus acidocaldarius]; 1.1 mM for AMP (90°C, pH is not specified in the publication) [Sulfolobus acidocaldarius]; 1.3 mM for ADP (90°C, pH is not specified in the publication) [Sulfolobus acidocaldarius]
kcat: 170 s-1 for ATP (70°C, pH is not specified in the publication) [Sulfolobus acidocaldarius]
Localisation: cytosol [Sulfolobus acidocaldarius]
Subunits: dimer (2 * 21170, calculated from sequence) [Sulfolobus acidocaldarius]
Molecular weight: 21170 Da (2 * 21170, calculated from sequence) [Sulfolobus acidocaldarius]
pH optimum: 5.3 (ATP formation) [Sulfolobus acidocaldarius]; 6 (ADP formation) [Sulfolobus acidocaldarius]
Temperature optimum: 80 °C (long term incubation) [Sulfolobus acidocaldarius]; 90 °C (incubation time 60 s) [Sulfolobus acidocaldarius]
Thermal stability: 80 °C (above 24 h) [Sulfolobus acidocaldarius]; 95 °C (Tm-value, transition is not complete at 100°C) [Sulfolobus acidocaldarius]
Cloning: overproduced in Escherichia coli [Sulfolobus acidocaldarius]

Snow, C.; Qi, G.; Hayward, S. Essential dynamics sampling study of adenylate kinase: comparison to citrate synthase and implication for the hinge and shear mechanisms of domain motions (2007), Proteins, 67, 325-337.
Organisms: Escherichia coli
Crystal structure: dynamics sampling simulations of the domain conformations of unliganded adenylate kinase. There is a bias towards the open-domain conformation for both domain pairs but no appreciable barrier. The interaction with the substrate enables the enzyme to adopt the closed-domain conformation. For the ATP-core domain pair, this interaction comes from a cation-pi interaction between Arg119 and the adenine moiety of ATP. For the AMP-core domain pair it is between Thr31 and the adenine moiety of AMP

Stanojevic, V.; Habener, J.F.; Holz, G.G.; Leech, C.A. Cytosolic adenylate kinases regulate K-ATP channel activity in human beta-cells (2008), Biochem. Biophys. Res. Commun., 368, 614-619.
Organisms: Homo sapiens
Activators (+): AMP (adenylate kinase activation by ATP and AMP stimulates K/ATP channel activity and this stimulation is abolished by adenylate kinase inhibitors); ATP (adenylate kinase activation by ATP and AMP stimulates K/ATP channel activity and this stimulation is abolished by adenylate kinase inhibitors)
Inhibitors (-): D-glucose (elevated concentrations of glucose inhibit cytosolic isoform AK1 expression. Inhibition of adenylate kinase increases the ATP/ADP ratio in the microenvironment of the K/ATP channel promoting channel closure and insulin secretion)
Localisation: cytosol
Source tissue: pancreatic islet (cytosolic isoforms AK1 and AK5 are expressed in human islets and INS-1 cells. Elevated concentrations of glucose inhibit AK1 expression)
Subunits: cytosolic isoform AK1 immunoprecipitates with the Kir6.2 subunit of K/ATP channel
Cloning: cytosolic isoforms AK1 and AK5 are expressed in human islets and INS-1 cells. Elevated concentrations of glucose inhibit AK1 expression

Meng, G.; Zhai, R.; Liu, B.; Zheng, X. Identification of a novel nuclear-localized adenylate kinase from Drosophila melanogaster (2008), Biochemistry (Moscow), 73, 38-43.
Organisms: Drosophila melanogaster
Substrates and products: ATP + AMP -> 2 ADP (ATP and AMP are the preferred substrates); ATP + CMP -> ADP + CDP; ATP + UMP -> ADP + UDP; CTP + AMP -> CDP + ADP; GTP + AMP -> GDP + ADP; TTP + AMP -> TDP + ADP; UTP + AMP -> UDP + ADP
Localisation: nucleus (predominant nuclear localization)
Subunits: dimer (and monomer, 2 * 27000, SDS-PAGE); monomer (and dimer, 1 * 27000, SDS-PAGE)
Molecular weight: 25000 Da (and 50000, gel filtration and non-reducing SDS-PAGE); 27000 Da (and dimer, 1 * 27000, SDS-PAGE); 27000 Da (and monomer, 2 * 27000, SDS-PAGE); 50000 Da (and 25000, gel filtration and non-reducing SDS-PAGE)
Cloning: expression in Escherichia coli and HeLa cell
Names used: Dak6

Dong, Q.; Randak, C.O.; Welsh, M.J. A mutation in CFTR modifies the effects of the adenylate kinase inhibitor Ap5A on channel gating (2008), Biophys. J., 95, 5178-85.
Organisms: Homo sapiens
Inhibitors (-): P1,P5-di(adenosine-5')pentaphosphate
Variants: L1254A (mutant in cystic fibrosis transmembrane conductance regulator. Cystic fibrosis transmembrane conductance regulator shows adenylate kinase activity in the presence of ATP plus physiologic concentrations of AMP or ADP. P1,P5-di(adenosine-5') pentaphosphate increases the activity of the mutant. The mutation increases the EC50 for ATP by more than 10-fold and reduces channel activity by prolonging the closed state. P1,P5-di(adenosine-5') pentaphosphate changes the relationship between ATP concentration and current. At submaximal ATP concentrations, P1,P5-di(adenosine-5') pentaphosphate stimulates current by stabilizing the channel open state)
Cloning: expression in HeLa cell

Yegutkin, G.G.; Jankowski, J.; Jalkanen, S.; Guenthner, T.; Zidek, W.; Jankowski, V. Dinucleotide polyphosphates contribute to purinergic signalling via inhibition of adenylate kinase activity (2008), Biosci. Rep., 28, 189-194.
Organisms: Homo sapiens
Inhibitors (-): P1,P4-bis(adenosine-5')tetraphosphate (inhibitory to both serum adenylate kinase and endothelial adenylate kinase); P1,P4-di(uridine-5')tetraphosphate (inhibitory to both serum adenylate kinase and endothelial adenylate kinase); P1,P5-di(adenosine-5')pentaphosphate (inhibitory to both serum adenylate kinase and endothelial adenylate kinase); suramin (inhibitory to both serum adenylate kinase and endothelial adenylate kinase); uridine adenosine tetraphosphate (inhibitory to both serum adenylate kinase and endothelial adenylate kinase)
Source tissue: HUVEC cell; serum

Gigliobianco, T.; Lakaye, B.; Makarchikov, A.F.; Wins, P.; Bettendorff, L. Adenylate kinase-independent thiamine triphosphate accumulation under severe energy stress in Escherichia coli (2008), BMC Microbiol., 8, 16.
Organisms: Escherichia coli
Natural substrates and products: ADP + TDP -> AMP + TTP (Escherichia coli adenylate kinase is able to synthesize TTP, but the activity is too low to explain the high rate of TTP accumulation uring amino acid starvation of cells)
Substrates and products: ADP -> AMP + ATP; ADP + TDP -> AMP + TTP (rate of TTP synthesis is more than 1000000fold lower than ATP synthesis)
Cloning: overexpression in Escherichia coli

Kinukawa, M.; Vacquier, V.D. Adenylate kinase in sea urchin embryonic cilia (2007), Cell Motil. Cytoskeleton, 64, 310-319.
Organisms: Strongylocentrotus purpuratus
Substrates and products: ADP -> AMP + ATP
KM: 0.32 mM for ADP (enzyme from sperm flagella, pH 7.6, 16°C); 0.69 mM for ADP (enzyme from cilia, pH 7.6, 16°C)
Localisation: cilium (isolated embryonic cilia. A 130000 Dalton isoform is responsible for 93% of nonmitochondrial ATP regeneration from ADP in cilia. Presence of at least one additional adenylate kinase isoform); flagellum (sperm flagellum. 31% of the nonmitochondrial ATP regeneration are due to the 130000 Dalton adenylate kinase isozyme and 69% due to the flagellar creatine kinase)
Source tissue: embryo (isolated embryonic cilia. A 130000 Dalton isoform is responsible for 93% of nonmitochondrial ATP regeneration from ADP in cilia. Presence of at least one additional adenylate kinase isoform); flagellate; sperm (sperm flagellum. 31% of the nonmitochondrial ATP regeneration are due to the 130000 Dalton adenylate kinase isozyme and 69% due to the flagellar creatine kinase)
Subunits: x * 130000, SDS-PAGE
Molecular weight: 130000 Da (x * 130000, SDS-PAGE)

Schulze, D.U.; Duefer, M.; Wieringa, B.; Krippeit-Drews, P.; Drews, G. An adenylate kinase is involved in KATP channel regulation of mouse pancreatic beta cells (2007), Diabetologia, 50, 2126-2134.
Organisms: Mus musculus
Natural substrates and products: adenylte kinase-catalysed ADP production in the vicinity of K/ATP channels is involved in channel regulation
Inhibitors (-): adenosine 5'-(beta,gamma-imido)triphosphate tetralithium (non-metabolizable ATP analogue, inhibition of adenylate kinase abolishes the stimulatory effect of AMP on K/ATP channels); P1,P5-di(adenosine-5')pentaphosphate (inhibition of adenylate kinase prevents the stimulatory effect of AMP on K/ATP channels)
Source tissue: pancreas
Variants: in adenylate kinase knock-out mice, the stimulatory effect of AMP on K/ATP channels is much less pronounced, though not completely suppressed

Choo, H.J.; Kim, B.W.; Kwon, O.B.; Lee, C.S.; Choi, J.S.; Ko, Y.G. Secretion of adenylate kinase 1 is required for extracellular ATP synthesis in C2C12 myotubes (2008), Exp. Mol. Med., 40, 220-228.
Organisms: Mus musculus
Natural substrates and products: secretion of adenylate kinase 1 is required for extracellular ATP synthesis in myotubes
Localisation: extracellular (cytoplasmic adenylate kinase 1 is secreted from myotubes but not from myoblasts)
Source tissue: C2C12 cell; myotube (expression level of adenylate kinase 1 and ATP synthase beta is strongly increased during myogenesis)
Variants: knock-down of adenylate kinase 1 results in block of synthesis of external ATP

Aden, J.; Wolf-Watz, M. NMR identification of transient complexes critical to adenylate kinase catalysis (2007), J. Am. Chem. Soc., 129, 14003-14012.
Organisms: Escherichia coli
Protein: adk (P69441)
Reaction and mechanism: ATP + AMP = 2 ADP binding of ATP induces a dynamic equilibrium in which the ATP binding motif populates both the open and the closed conformations with almost equal populations. A similar scenario is observed for AMP binding, which induces an equilibrium between open and closed conformations of the AMP binding motif. Simultaneous binding of AMP and ATP is required to force both substrate binding motifs to close cooperatively. Unidirectional energetic coupling between the ATP and AMP binding sites
Crystal structure: solution-state NMR approach to probe the native energy landscape of adenylate kinase in its free form, in complex with its natural substrates, and in the presence of a tight binding inhibitor. Binding of ATP induces a dynamic equilibrium in which the ATP binding motif populates both the open and the closed conformations with almost equal populations. A similar scenario is observed for AMP binding, which induces an equilibrium between open and closed conformations of the AMP binding motif. Simultaneous binding of AMP and ATP is required to force both substrate binding motifs to close cooperatively. Unidirectional energetic coupling between the ATP and AMP binding sites

Lu, Q.; Wang, J. Single molecule conformational dynamics of adenylate kinase: energy landscape, structural correlations, and transition state ensembles (2008), J. Am. Chem. Soc., 130, 4772-4783.
Organisms: Escherichia coli
Protein: adk (P69441)
KM: single molecule conformational dynamics for prediction of open and closed kinetic rates at the whole temperature ranges from 10°C to 50°C. Identification of key residues and contacts responsible for the conformational transitions are identified by following the time evolution of the two-dimensional spatial contact maps and characterizing the transition state as well as intermediate structure ensembles
Crystal structure: single molecule conformational dynamics for prediction of open and closed kinetic rates at the whole temperature ranges from 10°C to 50°C. Identification of key residues and contacts responsible for the conformational transitions are identified by following the time evolution of the two-dimensional spatial contact maps and characterizing the transition state as well as intermediate structure ensembles

Kinukawa, M.; Vacquier, V.D. Recombinant sea urchin flagellar adenylate kinase (2007), J. Biochem., 142, 501-506.
Organisms: Strongylocentrotus purpuratus
Substrates and products: ADP -> AMP + ATP
Inhibitors (-): Ca2+ (51% inhibition at 1 mM); P1,P5-di(adenosine-5')pentaphosphate
IC50: 0.00053 mM for P1,P5-di(adenosine-5')pentaphosphate (pH 7.6)
KM: 0.23 mM for ADP (pH 7.6)
Post-translational modification: phosphoprotein (enzyme has three cAMP-dependent protein kinase phosphorylation sites, and can be phosphorylated in vitro. The enzymatic kinetics after phosphorylation are not significantly altered)
Variants: expression of full-length protein and each of its three catalytic domains in Escherichia coli. Full-length protein displays high catalytic activity, while none of the catalytic domains alone is active.
Subunits: x * 130000, SDS-PAGE; expression of each of the catalytic domains. SDS-PAGE reveals 22 kDa for catalytic domain 1, 21 kDa for catalyticdomain 2 and 22 kDa for catalytic domain 3
Molecular weight: 130000 Da (x * 130000, SDS-PAGE)
pH optimum: 7.7 (native enzyme); 8.1 (recombinant full-length protein)
Cloning: expression of full-length protein and each of its three catalytic domains in Escherichia coli

Dzeja, P.P.; Bast, P.; Pucar, D.; Wieringa, B.; Terzic, A. Defective metabolic signaling in adenylate kinase AK1 gene knock-out hearts compromises post-ischemic coronary reflow (2007), J. Biol. Chem., 282, 31366-31372.
Organisms: Mus musculus
Source tissue: heart
Variants: knock out of the major isoform adenylate kinase 1 disrupts the synchrony between inorganic phosphate turnover at ATP-consuming sites and gamma-ATP exchange at ATP synthesis sites. This reduces energetic signal communication in the post-ischemic heart. Adenylate kinase 1 gene deletion blunts vascular adenylate kinase phosphotransfer, compromises the contractility-coronary flow relationship, and precipitates inadequate coronary reflow following ischemiareperfusion. Deficit in adenylate kinase activity abrogates AMP signal generation and reduces the vascular adenylate kinase/creatine kinase activity ratio essential for the response of metabolic sensors. The sarcolemma-associated splice variant adenylate kinase 1beta facilitates adenosine production. Adenosine treatment bypasseds adenylate kinase 1 deficiency and restores post-ischemic flow to wild-type levels
Application: medicine (knock out of the major isoform adenylate kinase 1 disrupts the synchrony between inorganic phosphate turnover at ATP-consuming sites and gamma-ATP exchange at ATP synthesis sites. This reduces energetic signal communication in the post-ischemic heart. Adenylate kinase 1 gene deletion blunts vascular adenylate kinase phosphotransfer, compromises the contractility-coronary flow relationship, and precipitates inadequate coronary reflow following ischemiareperfusion. Deficit in adenylate kinase activity abrogates AMP signal generation and reduces the vascular adenylate kinase/creatine kinase activity ratio essential for the response of metabolic sensors. The sarcolemma-associated splice variant adenylate kinase 1beta facilitates adenosine production. Adenosine treatment bypasseds adenylate kinase 1 deficiency and restores post-ischemic flow to wild-type levels)

Whitford, P.C.; Gosavi, S.; Onuchic, J.N. Conformational transitions in adenylate kinase. Allosteric communication reduces misligation (2008), J. Biol. Chem., 283, 2042-2048.
Organisms: Escherichia coli
Protein: adk (P69441)
Crystal structure: coarse grained model for the interplay between protein structure, folding and function. High strain energy is correlated with localized unfolding during the functional transition. Competing native interactions from the open and closed form can account for the large conformational transitions. Local unfolding may be due, in part, to competing intra-protein interactions
Application: analysis (coarse grained model for the interplay between protein structure, folding and function which is applicable to allosteric or non-allosteric proteins. High strain energy is correlated with localized unfolding during the functional transition. Competing native interactions from the open and closed form can account for the large conformational transitions. Local unfolding may be due, in part, to competing intra-protein interactions)